octanoyl-[acyl-carrier protein] biosynthesis (mitochondria, yeast)

Source: MetaCyc pathway diagram

Identifier: PWY-7388

Processes:
1. hydrogencarbonate + acetyl-CoA + ATP => H+ + phosphate + malonyl-CoA + ADP
   catalysed by: acetyl-CoA carboxylase 1; JadJ; acetyl-CoA carboxylase 2; YMR207C; AT1G36160.1
2. malonyl-CoA + acyl-carrier protein => coenzyme A + a malonyl-[acp]
   catalysed by: FabD; [acyl-carrier protein] S-malonyltransferase; fatty acid synthase, β subunit; MCT [membrane]; YOR221C; malonyl-CoA:ACP transacylase; FabD (inhibited by coenzyme A, N-ethylmaleimide, iodoacetamide, p-chloromercuribenzoate, acetyl-CoA, a malonyl-[acp]); fatty acid synthase
3. H+ + a malonyl-[acp] + an acetyl-[acp] => acyl-carrier protein + CO2 + an acetoacetyl-[acp]
   catalysed by: KASII (inhibited by cerulenin, thiolactomycin); fatty acid synthase, α subunit; YER061C; fatty acid synthase; KASI (inhibited by cerulenin, iodoacetamide, thiolactomycin)
4. an acetoacetyl-[acp] + NADPH + H+ => NADP+ + a (3R)-3-hydroxybutanoyl-[acp]
   catalysed by: fatty acid synthase; fatty acid synthase, α subunit; Fas; YKL055C; 3-oxoacyl-[acyl-carrier-protein] reductase, chloroplastic
5. a (3R)-3-hydroxybutanoyl-[acp] => a (2E)-but-2-enoyl-[acp] + H2O
   catalysed by: FabZ; fatty acid synthase, β subunit; Fas; YHR067W [mitochondrion]; fatty acid synthase
6. NADPH + a (2E)-but-2-enoyl-[acp] + H+ => NADP+ + a butanoyl-[acp]
   catalysed by: YBR026C; fatty acid synthase; fatty acid synthase, β subunit
7. a butanoyl-[acp] + a malonyl-[acp] + H+ => acyl-carrier protein + a 3-oxohexanoyl-[acp] + CO2
   catalysed by: YER061C; KASI; 3-oxoacyl-[acyl-carrier-protein] synthase I, chloroplastic; Fas
8. a 3-oxohexanoyl-[acp] + 3 H+ + a malonyl-[acp] + 2 NADPH => acyl-carrier protein + H2O + 2 NADP+ + a 3-oxooctanoyl-[acp] + CO2
9. 2 NADPH + a 3-oxooctanoyl-[acp] + 2 H+ => an octanoyl-[acp] + H2O + 2 NADP+
